Protein: Cask (calcium/calmodulin dependent serine protein kinase)
Organism: Mus musculus
Source: PhosphoSitePlus regulatory sites
Protein type: Adaptor/scaffold; EC 2.7.11.1; KINASE; Kinase, protein; Protein kinase, CAMK; Protein kinase, Ser/Thr (non-receptor)
UniProt: O70589

Modified sites with a known effect (2):
- S51 phosphorylation: DVAKFTSsPGLSTED | domain Pkinase | function: molecular association, regulation; intracellular localization | protein binding: liprin alpha 1 (disrupted) | note: promotes CASK recruitment to presynaptic membranes and interaction with presynaptic proteins (Veli, Mint1, neurexins, N-type voltage-gated calcium channels);  ;   promotes calcium influx into neurons;  promotes synaptogenesis | PMID 18054859
- S395 phosphorylation: DKINTKSsPQIRNPP | domain L27 | function: molecular association, regulation; intracellular localization | protein binding: liprin alpha 1 (disrupted) | note: promotes CASK recruitment to presynaptic membranes and interaction with presynaptic proteins (Veli, Mint1, neurexins, N-type voltage-gated calcium channels);  ;   promotes calcium influx into neurons;  promotes synaptogenesis | PMID 18054859
